Pathway figure: Pathway showing possible sequence of events in tumorigenesis
Paper: SMAD4 mutations in colorectal cancer probably occur before  chromosomal instability, but after divergence of the microsatellite  instability pathway. K. L. Woodford-Richens, et al. Proc Natl Acad Sci U S A. 2001 Aug 14;98(17):9719-9723. PMC55519, F3

Caption: Pathway showing possible sequence of events in tumorigenesis. Following mutations in the APC gene, a subset of tumors have inactivation of mismatch repair genes and so diverge along a pathway that includes mutations of the TGFβRII gene, and is characterized by microsatellite instability (MSI+). A subset of the remaining tumors acquire mutations in the SMAD4 gene, accompanied by loss of the wild-type chromosome 18, and this either precedes or causes another subset of tumors to diverge along a chromosomal instability (CIN+) pathway with aneuploidy/polyploidy. The remaining tumors are MSI−/CIN−.
